Ceramide phosphate (cpd01899) in ModelSEED biochemistry

formula C19H35NO6PR, charge -2, mass 406.0; SMILES *C(=O)N[C@@H](COP(=O)([O-])[O-])[C@H](O)/C=C/CCCCCCCCCCCCC

Synonyms: CPD-502; Ceramide 1-phosphate; a ceramide 1-phosphate; an N-acylsphing-4-enine 1-phosphate; ceramide 1-phosphate; ceramide 1-phosphate(2-)

KEGG C02960; MetaCyc CPD-502; ChEBI 57674; BiGG crmp_hs

Formed in:
- ATP + Ceramide <=> ADP + H+ + Ceramide phosphate (rxn01087, EC 2.7.1.138)
- H2O + Sphingomyelin <=> H+ + Choline + Ceramide phosphate (rxn01845, EC 3.1.4.41)
- ATP + Ceramides <=> ADP + H+ + Ceramide phosphate (rxn19285, EC 2.7.1.138)
- H2O + Sphingomyelins <=> H+ + Choline + Ceramide phosphate (rxn27210, EC 3.1.4.41)
- ATP + an N-acylsphing-4-enine <=> ADP + H+ + Ceramide phosphate (rxn49172)
- Ceramide phosphate [inside] <=> Ceramide phosphate [outside] (rxn50912)
Consumed in:
- H2O + Ceramide phosphate <=> Phosphate + Ceramide (rxn04378, EC 3.1.3.-, 3.1.3.4)
- H2O + Ceramide phosphate <=> Phosphate + an N-acylsphing-4-enine (rxn50232)